Manganese
Tigriopus japonicus, Comparative Toxicogenomics Database, MeSH D008345

Manganese results in increased expression of mRNA:
- GSR (PMID 17079028)
